OST2, Ost2p (Saccharomyces cerevisiae S288c)
============================================

Lipid-related gene in the LIPID MAPS Proteome Database (LMP006991). Gene ID 854270. UniProt P46964.

Synonyms: -
EC Number: 2.4.99.18
Catalytic Activity: Dolichyl diphosphooligosaccharide + [protein]- L-asparagine = dolichyl diphosphate + a glycoprotein with the oligosaccharide chain attached by N-beta-D-glycosyl linkage to a protein L-asparagine.
Function: Essential subunit of the N-oligosaccharyl transferase (OST) complex which catalyzes the transfer of a high mannose oligosaccharide from a lipid-linked oligosaccharide donor to an asparagine residue within an Asn-X-Ser/Thr consensus motif in nascent polypeptide chains. N-glycosylation occurs cotranslationally and the complex associates with the Sec61 complex at the channel-forming translocon complex that mediates protein translocation across the endoplasmic reticulum (ER). All subunits are required for a maximal enzyme activity.
Pathway: Protein modification; protein glycosylation.
Similarity: Belongs to the DAD/OST2 family
Similarity: Belongs to the DAD/OST2 family. {ECO:0000305}.
Subcellular Location: Endoplasmic reticulum membrane; Multi-pass membrane protein.
Subunit: Component of the oligosaccharyltransferase (OST) complex, which appears to exist in two assemblies comprising OST1, OST2, OST4, OST5, STT3, SWP1, WPB1, and either OST3 or OST6. WBP1, SWP1 and OST2 probably form a subcomplex. May interact directly with OST1, OST3, OST4, OST5, OST6, WBP1 and SWP1. Interacts with SEC61 and SSS1. {ECO:0000269 PubMed:15831493, ECO:0000269 PubMed:15886282, ECO:0000269 PubMed:8175708, ECO:0000269 PubMed:9405463}.
KEGG pathways: Metabolic pathways; N-Glycan biosynthesis; N-glycosylation by oligosaccharyltransferase; Protein processing in endoplasmic reticulum; Various types of N-glycan biosynthesis
GO function: dolichyl-diphosphooligosaccharide-protein glycotransferase activity (IEA)
GO process: protein N-linked glycosylation (IMP)
GO component: integral component of membrane (IEA); oligosaccharyltransferase complex (IPI)
Domains: DAD/Ost2